Relations of Homo sapiens GCHFR in PathBank, through Pathway Commons
Pathway Commons derived these pairs by rule from the database's reactions. Any PMIDs belong to those reactions, and may not test the pair.

GCHFR catalyses a step that follows the step catalysed by BST1; DBH; ENPP1.